Metabolic Pathway of Conversion of 5-ALA to Protoporphyrin IX in Gram-Negative Bacterial Cells
PMC11635689

Automatic matches of the figure's words to Homo sapiens gene names (unchecked): HMBS, UROD, FECH
